Szappanos2011_GeneticInteractionNetwork_YeastMetabolism (BioModels MODEL1107190000): Galactose metabolism
Organism: Saccharomyces cerevisiae
13 reactions and 12 genes.

- D Gal alpha 1 6D Glucose + H2O => D Galactose + D Glucose in the cytosol. alpha D glucoside glucohydrase (EC 3.2.1.20, 3.2.1.22), encoded by IMA4.
- Epimelibiose + H2O <=> D Galactose + D Mannose in the cytosol. Epimelibiose galactohydrolase (EC 3.2.1.22), encoded by YBR184W.
- 1 alpha D Galactosyl myo inositol + H2O <=> D Galactose + myo Inositol in the cytosol. 1 alpha D Galactosyl myo inositol galactohydrolase (EC 3.2.1.22), encoded by YBR184W.
- ATP + D Galactose => ADP + alpha D Galactose 1 phosphate + H in the cytosol. galactokinase (EC 2.7.1.6), encoded by GAL1.
- alpha D Galactose 1 phosphate + H + UTP <=> Diphosphate + UDPgalactose in the cytosol. galactose 1 phosphate uridylyltransferase (EC 2.7.7.10), encoded by GAL7.
- UDPglucose <=> UDPgalactose in the cytosol. UDPglucose 4 epimerase (EC 5.1.3.2), encoded by GAL10.
- alpha D Galactose 1 phosphate + UDPglucose <=> D Glucose 1 phosphate + UDPgalactose in the cytosol. UDPglucose hexose 1 phosphate uridylyltransferase (EC 2.7.7.12), encoded by GAL7.
- D Glucose 1 phosphate + H + UTP <=> Diphosphate + UDPglucose in the cytosol. UTP glucose 1 phosphate uridylyltransferase (EC 2.7.7.9), encoded by UGP1 or YHL012W.
- Galactosylglycerol + H2O <=> D Galactose + Glycerol in the cytosol. Galactosylglycerol galactohydrolase (EC 3.2.1.22), encoded by YBR184W.
- H2O + melibiitol <=> D Galactose + D Sorbitol in the cytosol. Melibiitol galactohydrolase (EC 3.2.1.22), encoded by YBR184W.
- H2O + Melibiose => D Galactose + D Glucose in the cytosol. a galactosidase melibiose (EC 3.2.1.22), encoded by YBR184W.
- H2O + Maltose => 2 D Glucose in the cytosol. alpha glucosidase (EC 3.2.1.20), encoded by MAL32 or MAL12 or IMA4 or IMA1 or IMA3 or IMA5.
- H2O + Raffinose => D Galactose + Sucrose in the cytosol. Raffinose galactohydrolase (EC 3.2.1.22), encoded by YBR184W.